CNN3 (Homo sapiens): relations recorded in PhosphoSitePlus

CNN3 has its phosphorylation controlled by ROCK2 [PMID 20861310, 21983960, 27251275]; SRC [PMID 18698806, 20190765, 22461510, 22964225, 25884760].